Organism: Bacillus subtilis 168
Source: SubtiWiki

Genes in order:
1. rrnD
2. 16S
3. rrnD
4. 23S
5. rrnD
6. 5S

Operon: rrnD-16S to rrnD-5S operon
